Organism: Homo sapiens

Subunits:
Membrane-associated progesterone receptor component 1 (PGRMC1, UniProt O00264). Receptor for progesterone
Sterol regulatory element-binding protein cleavage-activating protein (SCAP, UniProt Q12770). Escort protein required for cholesterol as well as lipid homeostasis. Regulates export of the SCAP/SREBF complex from the ER upon low cholesterol. Formation of a ternary complex with INSIG at high sterol concentrations leads to masking of an ER-export signal in SCAP and retention of the complex in the ER. Low sterol concentrations trigger release of INSIG, a conformational change in the SSC domain of SCAP, unmasking of the ER export signal, recruitment into COPII-coated vesicles, transport to the Golgi complex, proteolytic cleavage of SREBF in the Golgi, release of the transcription factor fragment of SREBF from the membrane, its import into the nucleus and up-regulation of LDLR, INSIG1 and the mevalonate pathway

Enzyme or complex: PGRMC1-SCAP complex